Organism: Homo sapiens

Regulation collected from pathway and interaction resources:
- CSNK2A1 (Casein kinase II subunit alpha) inhibits (majority of sources) or activates [this gene product] [HINT, HPRD, PhosphoSite, SIGNOR, Wang, iPTMnet; PMID 20957047, 8943850, 22767595]
- CSNK2B (Casein kinase II subunit beta) acts on [this gene product] [HPRD, HPRD-phos, PhosphoSite, SIGNOR, iPTMnet; PMID 18578522, 20166139, 8943850]
- NPPA (Natriuretic peptides A) inhibits [this gene product] [HINT, HPRD, Wang; PMID 2531377, 2972276, 9232196]
- AR (Androgen receptor) activates [this gene product] [SPIKE; PMID 11162897]
- HNF4A (Hepatocyte nuclear factor 4-alpha) acts on [this gene product] [SPIKE; PMID 18163890]
- LYN (Tyrosine-protein kinase Lyn) acts on [this gene product] [HPRD, PhosphoPoint; PMID 8943850]
- AR (Androgen receptor) induces transcription of [this gene product] [ARACNe-GTEx, ExTRI, HTRIdb, IntAct, NTNU.Curated, ReMap, DoRothEA confidence B; PMID 11162897, 16949732, 20610535]
- SPI1 (Transcription factor PU.1) induces transcription of [this gene product] [ExTRI, JASPAR, RegNetwork, TRED, TRRUST, DoRothEA confidence A; PMID 15892171, 20947507]
- CTNNB1 (Catenin beta-1) induces transcription of [this gene product] [TFactS; PMID 12782598]
- HDAC1 (Histone deacetylase 1) represses transcription of [this gene product] [GOA; PMID 19057576]
- HOXC6 (Homeobox protein Hox-C6) represses transcription of [this gene product] [ExTRI, TRRUST, DoRothEA confidence D; PMID 15637592]
- MYC (Myc proto-oncogene protein) induces transcription of [this gene product] [TRRUST, DoRothEA confidence D; PMID 11519042]
- SP1 (Transcription factor Sp1) induces transcription of [this gene product] [RegNetwork, TFactS, TRED, TRRD, TRRUST, DoRothEA confidence A; PMID 14510963]
- Transcription factors without a cited paper, each regulates transcription of [this gene product]: CEBPA [PAZAR, RegNetwork, TRED, DoRothEA confidence A]; HNF4A [PAZAR, TFe, DoRothEA confidence A]
- Phosphorylation at Ser6 by CSNK2B [HPRD, KEA, PhosphoSite, SIGNOR; PMID 18578522, 20166139, 8943850]; CSNK2A1 [HPRD, PhosphoSite, SIGNOR; PMID 20957047]
- Phosphorylation at Thr25 by CSNK2B [KEA; PMID 8943850]
- Binding partners, no direction known: NDRG1 [HPRD, SPIKE; PMID 17220478, 17145710]

Intercellular roles and location: cell surface, cell surface enzyme, cell surface peptidase, extracellular, intracellular, plasma membrane, plasma membrane transmembrane, receptor, transmembrane, transmembrane predicted

Target: MME
Identifier: P08473
Protein name: Neprilysin